UBXN2B
Organism: Homo sapiens
Identifier: Q14CS0
Protein name: UBX domain-containing protein 2B

Regulation collected from pathway and interaction resources:
CDK1 (Cyclin-dependent kinase 1) inhibits UBXN2B [HPRD, PhosphoSite, SIGNOR, iPTMnet; PMID 20875789, 23500464]
AR (Androgen receptor) regulates transcription of UBXN2B [HTRIdb; PMID 20610535]
Phosphorylation at Ser56 by CDK1 [HPRD, PhosphoSite, SIGNOR; PMID 23500464]
Phosphorylation at Thr59 by CDK1 [HPRD, PhosphoSite, SIGNOR; PMID 23500464]
Binding partners, no direction known: INCA1 [HuRI, IntAct; PMID 25416956, 32296183]; NGLY1 [HuRI, IntAct; PMID 25416956, 31515488, 32296183]; VCF1 [HINT, HuRI, IntAct; PMID 33961781, 32296183]; VCP [HINT, HPRD, HuRI, IntAct; PMID 17141156, 25775548, 29997244, 30344098, 33058883, 33961781, 35271311, 37264685, 25416956, 32296183]

Intercellular roles and location: intracellular